Phosphoribosylglycinamide formyltransferase (ADE8, YDR408C, UniProt P04161); also called 5'-phosphoribosylglycinamide transformylase, GAR transformylase, GART

Organism: Saccharomyces cerevisiae S288C
EC: 2.1.2.2
General function: Involved in hydroxymethyl-, formyl- and related transferase activity
Specific function: 10-formyltetrahydrofolate + N(1)-(5-phospho-D- ribosyl)glycinamide = tetrahydrofolate + N(2)-formyl-N(1)-(5- phospho-D-ribosyl)glycinamide

Reactions:
N10-Formyl-THF + 5'-Phosphoribosyl-N-formylglycinamide => Tetrahydrofolic acid + 5'-Phosphoribosyl-N-formylglycinamide
N10-Formyl-THF + Glycineamideribotide => 5,6,7,8-Tetrahydrofolic acid + hydron + 5'-Phosphoribosyl-N-formylglycinamide

Pathways:
tetrahydrofolate biosynthesis (PW002417); One carbon pool by folate (ec00670); Purine metabolism (ec00230)

Metabolites:
5'-Phosphoribosyl-N-formylglycinamide; N10-Formyl-THF; Tetrahydrofolic acid; Glycineamideribotide; 5,6,7,8-Tetrahydrofolic acid; 10-Formyltetrahydrofolic acid; N(2)-formyl-N(1)-(5-phospho-D-ribosyl)glycinamide; N(1)-(5-phospho-D-ribosyl)glycinamide; hydron

Gene Ontology:
Function: glycine hydroxymethyltransferase activity; hydroxymethyl-, formyl- and related transferase activity; catalytic activity; phosphoribosylglycinamide formyltransferase activity; transferase activity; transferase activity, transferring one-carbon groups; methyltransferase activity
Process: nitrogen compound metabolic process; cellular nitrogen compound metabolic process; nucleobase, nucleoside, nucleotide and nucleic acid metabolic process; biosynthetic process; nucleobase, nucleoside and nucleotide metabolic process; nucleoside phosphate metabolic process; nucleotide metabolic process; purine nucleotide metabolic process; purine nucleotide biosynthetic process; purine nucleoside monophosphate biosynthetic process; purine ribonucleoside monophosphate biosynthetic process; IMP biosynthetic process; 'de novo' IMP biosynthetic process; metabolic process

References:
PMID 3889658, PMID 9169867, PMID 14562106